RAD57 (SGD:S000002411)
Organism: Saccharomyces cerevisiae S288C
Type: Gene Ontology causal activity model

Annotated activities:
- RAD57 has ATP-dependent activity, acting on DNA [sequence similarity: PMID 8181742]
- RAD57 acts in telomere maintenance via recombination [mutant phenotype: PMID 11238918]
- RAD57 acts in meiotic DNA recombinase assembly [mutant phenotype: PMID 9679065]
- RAD57 acts in DNA recombinase assembly [physical interaction: PMID 11459983]
- RAD57 acts in heteroduplex formation [direct assay: PMID 9159392]
Other statements:
- RAD57 (part of Rad51C-XRCC3 complex) [direct assay: PMID 9159392]